PSMD2: innate immunity interactions
Curated in InnateDB. Organism: Homo sapiens.

PSMD2 interacts with BAG1 (physical association). luminescence based mammalian interactome mapping, PMID 25036637; two hybrid, PMID 25416956
PSMD2 interacts with Jkamp (physical association). anti tag coimmunoprecipitation, epithelial cell, embryonic kidney cell line, PMID 19269966
TLR2 physically interacts with PSMD2 (physical interaction). two hybrid, PMID 16482509